Organism: Homo sapiens

Regulation collected from pathway and interaction resources:
ESR1 (Estrogen receptor) activates [this gene product] [BioGRID, HINT, HPRD, IntAct, KEGG, LMPID, Lit-BM-17, MPPI, SPIKE; PMID 10598586, 9427757, 10409727, 10454579, 10731636, 10760302, 11003650, 11014206, 11113179, 11250900, 11358671, 11682626, 11867769, 12554772, 12630920, 12714702, 12738788, 15140878, 16606617, 16957778, 17363140, 17627277, 18451880, 22927406, 23874500, 23975195, 25260197, 25500867, 37037140, 9121466, 9192892, 9192902, 9259327, 9773983, 11165056, 11078741, 9482670, 12574227, 14715875, 15604093, 20608937, 26487511, 9774463, 16713569]
MAPK1 (Mitogen-activated protein kinase 1) activates [this gene product] [BEL-Large-Corpus, HPRD, HPRD-phos, PhosphoNetworks, PhosphoPoint, PhosphoSite, SIGNOR, iPTMnet, phosphoELM; PMID 10660621, 20068231, 12163482, 11073973]
CDK2 (Cyclin-dependent kinase 2) activates [this gene product] [NetworKIN, PhosphoSite, Wang; PMID 17570479, 10660621, 21550420]
COPS5 (COP9 signalosome complex subunit 5) activates [this gene product] [HPRD, Lit-BM-17, MPPI, SPIKE; PMID 10722692, 19180539, 16713569]
ATM (Serine-protein kinase ATM) acts on [this gene product] [REACH, SPIKE; PMID 21550420, 17525332]
MAPK3 (Mitogen-activated protein kinase 3) activates [this gene product] [BEL-Large-Corpus, HPRD, PhosphoSite, SIGNOR, iPTMnet, phosphoELM; PMID 11073973, 12163482]
MAPKAPK2 (MAP kinase-activated protein kinase 2) acts on [this gene product] [PhosphoSite, phosphoELM; PMID 10660621, 12163482]
ASXL1 (Polycomb group protein ASXL1) activates [this gene product] [SIGNOR; PMID 16606617]
CDK1 (Cyclin-dependent kinase 1) acts on [this gene product] [NetworKIN, PhosphoSite; PMID 17570479]
PTK2 (Focal adhesion kinase 1) activates [this gene product] [KEGG, SPIKE; PMID 16291744]
PTMS (Parathymosin) activates [this gene product] [SIGNOR; PMID 16150697]
SUMO1 (Small ubiquitin-related modifier 1) acts on [this gene product] [HPRD, HPRD-phos; PMID 12529333]
Signalling regulators without a cited paper, each inhibits [this gene product]: ACP1 [KEGG]
Signalling regulators without a cited paper, each activates [this gene product]: AKT1 [Wang]; ARRB1, ATF6B, AXL, CBY1, EGFR, FGFR3, GNA13, GNAS, IGF1R, IL6R, ITGA11, ITGA2B, ITGA5, ITGAV, ITGB1, KDR, MAPK8, MET, PDGFRA, PRELID3B, PRKCD, SHC2, UGGT1 [KEGG]
FOXP3 (Forkhead box protein P3) regulates transcription of [this gene product] [HTRIdb; PMID 20554955]
NR3C1 (Glucocorticoid receptor) induces transcription of [this gene product] [SIGNOR; PMID 9590696]
Transcription factors without a cited paper, each regulates transcription of [this gene product]: ESR1 [PAZAR, RegNetwork, TRED, DoRothEA confidence A]
hsa-miR-22-3p targets the mRNA of [this gene product] [miRTarBase; PMID 21798241, 26244872]
hsa-miR-34c-5p targets the mRNA of [this gene product] [miRTarBase; PMID 33842985]
Small molecules without a cited paper, each acts on [this gene product]: 2733526, 36462 [CancerDrugsDB]
SRA1 acts on [this gene product] [LncRNADisease; PMID 20573714]
Phosphorylation at Ser22 by CDK2 [PhosphoSite]
Phosphorylation at Ser325 by CDK2 [PhosphoSite]
Phosphorylation at Ser395 by MAPK1 [BEL-Large-Corpus, HPRD, KEA, PhosphoNetworks, PhosphoSite, SIGNOR, phosphoELM; PMID 10660621, 20068231]; CDK2 [PhosphoSite]
Phosphorylation at Ser488 by CDK2 [PhosphoSite]
Phosphorylation at Ser569 by CDK2 [KEA, PhosphoSite; PMID 17570479]
Sumoylation at Lys732 by SUMO1 [HPRD; PMID 12529333]
Sumoylation at Lys774 by SUMO1 [HPRD; PMID 12529333]
Phosphorylation at Thr789 by CDK2 [PhosphoSite]
Phosphorylation at Thr979 by CDK2 [PhosphoSite]
Phosphorylation at Ser997 by CDK2 [PhosphoSite]
Phosphorylation at Ser1006 by CDK2 [PhosphoSite]
Phosphorylation at Thr1026 by CDK2 [PhosphoSite]
Phosphorylation at Ser1033 by CDK2 [PhosphoSite]
Phosphorylation at Thr1179 by MAPK1 [BEL-Large-Corpus, HPRD, KEA, PhosphoNetworks, PhosphoSite, SIGNOR, phosphoELM; PMID 10660621, 12163482, 11073973]; MAPK3 [BEL-Large-Corpus, HPRD, PhosphoSite, SIGNOR, phosphoELM; PMID 11073973, 12163482]; MAPKAPK2 [KEA; PMID 10660621, 12163482]; CDK2 [KEA, PhosphoSite; PMID 17570479]
Phosphorylation at Ser1185 by MAPK1 [BEL-Large-Corpus, HPRD, KEA, PhosphoNetworks, PhosphoSite, SIGNOR, phosphoELM; PMID 10660621, 12163482, 11073973]; MAPK3 [BEL-Large-Corpus, HPRD, PhosphoSite, SIGNOR, phosphoELM; PMID 11073973, 12163482]; MAPKAPK2 [KEA; PMID 10660621, 12163482]; CDK2 [PhosphoSite]
Phosphorylation at Ser1250 by CDK2 [PhosphoSite]
Phosphorylation at Thr1271 by CDK2 [PhosphoSite]
Phosphorylation at Ser1279 by CDK2 [PhosphoSite]
Phosphorylation at Thr1426 by CDK1 [PhosphoSite]; CDK2 [PhosphoSite]
Binding partners, no direction known: AHR [HINT, HPRD, Lit-BM-17; PMID 12024042, 15641800]; AR [BioGRID, CancerCellMap, HINT, HPRD, LMPID, Lit-BM-17, MPPI, NetPath, SPIKE, Wang; PMID 12163482, 10601285, 10567563, 10731636, 15256534, 17353003, 23975195, 12612084, 11078741, 9192902, 9482670, 15923603, 18780293, 16713569]; ARNT [HPRD, Lit-BM-17, Wang; PMID 10594042, 12024042]; BCL3 [HPRD, Lit-BM-17; PMID 10497212]; CREBBP [HINT, HPRD, IntAct, Lit-BM-17, NetPath, SPIKE, Wang; PMID 11003650, 11113179, 12163591, 12482968, 14722092, 8616895, 9445475, 11971985, 15615775, 16860316, 9192892, 11773079, 16713569]; DDX5 [HPRD, SPIKE; PMID 11250900, 7537265]; EP300 [CancerCellMap, HINT, HPRD, NetPath, SPIKE, Wang; PMID 15688032, 10973497, 12208951, 11113179, 16713569]; ESR2 [BioGRID, HINT, HPRD, Lit-BM-17, MPPI, SPIKE; PMID 10809226, 10731636, 11014206, 11500849, 12554772, 15456246, 15548008, 15876535, 15943471, 17188490, 20922740, 21381753, 35810932, 14715875, 15604093]; ESRRA [HINT, HPRD, Lit-BM-17; PMID 23975195, 11165056, 15604093]; ESRRG [HINT, HPRD, Lit-BM-17; PMID 11864604, 15161930, 15604093]; FOXA2 [HPRD, SPIKE; PMID 11069927]; HIF1A [HPRD, Wang; PMID 10594042]; HNF4A [HINT, HPRD, SPIKE; PMID 14982928, 9812974]; HNF4G [HINT, Lit-BM-17; PMID 23975195, 15604093]; JUN [HINT, HPRD, Lit-BM-17, SPIKE; PMID 10567404, 10847592, 9642216, 16713569]; KANK2 [DOMINO, Lit-BM-17, SPIKE; PMID 17476305]; KAT2B [HINT, HPRD, Lit-BM-17; PMID 9223281, 9296499, 9445475]; [this gene product] [HPRD, Lit-BM-17, NetPath; PMID 10334992, 10334993, 23602807, 9774463, 15313931, 15688032, 18780293]; NCOA2 [BioGRID, NetPath; PMID 9751728, 18780293]; NCOA3 [Lit-BM-17, SPIKE; PMID 17476305, 18267973]; NCOA6 [HINT, Lit-BM-17; PMID 10567404, 21292004, 12482968]; NFKB1 [BioGRID, HINT, HPRD, SPIKE; PMID 9556555, 10847592]; NKX2-1 [HINT, HPRD, SPIKE; PMID 11713256, 15449938, 11076796, 17474147]; NR1H4 [BioGRID, DIP, HINT, HPRD, IntAct, Lit-BM-17; PMID 11136553, 18391212, 14684751, 18621523, 19328688, 19586769, 20338915, 21134747, 21256005, 21269824, 21890356, 29204945, 30275017, 32050066, 35704802]; NR1I2 [BioGRID, HINT, HPRD, IntAct, Lit-BM-17; PMID 12909012, 18096694, 19171678, 12072427, 15331348, 16455805, 17429319, 23160820, 23602807, 26291341, 28963450, 38084912, 15604093]; NR1I3 [HINT, HPRD, Lit-BM-17; PMID 15610735, 33961781, 15572376, 15604093, 26186194]; NR3C1 [BioGRID, HINT, HPRD, LMPID, Lit-BM-17, MPPI, SPIKE, Wang; PMID 12118039, 16423881, 10659697, 10731636, 11266503, 16606617, 18160712, 12569182, 12917342, 11078741, 9192902, 9482670, 9590696, 16713569]; NR3C2 [HINT, LMPID, Lit-BM-17; PMID 16061183, 26602186, 27897427, 29474466, 30596500, 11078741, 9192902, 9482670, 10935545, 15604093]; NR4A1 [HPRD, SPIKE; PMID 12082103, 16713569]; NR5A2 [DIP, HINT, Lit-BM-17; PMID 22504882, 23975195, 15604093]
Binding partners, no direction known: PAGR1 [IntAct, Lit-BM-17, SPIKE; PMID 19039327]; PPARD [HINT, Lit-BM-17; PMID 15001550, 15888456, 16930961, 15604093, 21775429]; PPARG [BioGRID, HINT, HPRD, Lit-BM-17, MPPI, SPIKE; PMID 17449869, 30813326, 9744270, 10339548, 10347167, 10731636, 10882139, 11027271, 11500849, 11698662, 15026545, 15888456, 16373399, 16737814, 16919947, 17011503, 17312272, 17513608, 17704298, 18604218, 19116277, 19326383, 19349176, 19464171, 20219371, 20717101, 21798739, 21986665, 22070604, 22225641, 22357520, 22584573, 22727448, 23178929, 23265881, 23975195, 26183621, 28342850, 29311579, 30594432, 30595551, 31371757, 31581474, 35563117, 37627519, 9121466, 10848596, 9041124, 17468099, 16713569]; PRMT1 [HPRD, SPIKE; PMID 11050077, 16713569]; PSMB9 [HPRD, Lit-BM-17, SPIKE; PMID 16957778]; RARA [DIP, HINT, HPRD, IntAct, LMPID, Lit-BM-17, SPIKE; PMID 20543827, 10082574, 10454579, 10760302, 16456540, 16606617, 17363140, 17641689, 20338915, 21478865, 22642567, 23975195, 33647291, 9121466, 9192892, 12138096, 12665583, 11078741, 9192902, 9482670, 17475621, 16713569, 8754792]; RARB [BioGRID, HINT, HPRD, Lit-BM-17, SPIKE; PMID 8754792, 17363140, 22355136, 25933005, 31694317, 12665583, 15604093]; RARG [HINT, HPRD, Lit-BM-17, SPIKE; PMID 17363140, 12665583, 15604093, 8754792]; RORA [HINT, Lit-BM-17; PMID 23975195, 15604093, 20203100]; RORB [HINT, HPRD; PMID 23975195, 11689423]; RXRA [HINT, HPRD, IntAct, LMPID, Lit-BM-17, SPIKE; PMID 10082574, 10454579, 10517671, 10882139, 10935544, 11027271, 11124027, 11438648, 11698662, 15056000, 15140878, 15610735, 17363140, 17673910, 19464171, 20682316, 21478865, 23602807, 23975195, 30275017, 9121466, 9171239, 12612084, 7481822, 11078741, 9192902, 9482670]; SMARCE1 [HINT, HPRD; PMID 12145209, 16538531, 17363140]; SRF [HPRD, Lit-BM-17; PMID 9786846]; STAT6 [BioGRID, HINT, HPRD, Lit-BM-17; PMID 14993689, 11574547, 12138096, 14757047, 15695802, 29203888, 33961781, 18267973]; TBP [HPRD, SPIKE; PMID 8754792, 16713569]; THRA [HINT, HPRD, LMPID, Lit-BM-17; PMID 10379889, 11435616, 15140878, 9804773, 9849963, 15249124, 11078741, 9192902, 9482670, 11117530]; THRB [HINT, HPRD, Lit-BM-17; PMID 10454579, 11435616, 23975195, 9121466, 9171239, 9751500, 12612084, 15249124, 15604093]; TRIP4 [HPRD, Lit-BM-17; PMID 10454579]

Intercellular roles and location: intracellular, receptor
SIGNOR pathways: Acute Myeloid Leukemia; Glucocorticoid receptor Signaling
NetPath pathways: Androgen receptor (AR); Interleukin-6 (IL-6); Leptin; Transforming growth factor beta (TGF-beta) receptor

Target: NCOA1
Identifier: Q15788
Protein name: Nuclear receptor coactivator 1